Pathway figure: Working model for early events occurring in premutation neurons
Paper: Calcium dysregulation and Cdk5-ATM pathway involved in a mouse model of fragile X-associated tremor/ataxia syndrome. Gaëlle Robin, et al. Hum Mol Genet. 2017 Jul 15;26(14):2649-2666. PMC5886271, Figure 10

Caption: Working model for early events occurring in premutation neurons. Premutation neurons exhibit an early chronic elevated [Ca2+]i associated with Ca2+signaling dysregulation. This early Ca2+ overload leads to mitochondrial dysfunction yielding to an excessive ROS production that can activate ATM. Around 6 weeks of age, elevated [Ca2+]i increases the activity of the µ-calpain, inducing a degradation of spectrins at the inner membrane and a activation of Cdk5 through the cleavage of p35 in p25. Cdk5 migrates then in the nucleus to phosphorylate substrates and among them, ATM. P-ATM redistributes in the cytosol where it can act on channels amplifying the Ca2+. Later on, P-ATM activates p53 which induces the recruitment and increase in Bax and ultimately induces the downregulation of Bcl-2, causing apoptosis via mitochondrial-mediated mechanisms. Not shown in this figure are late stages of the neurodegenerative process that include the formation of intranuclear inclusions, and the possible participation of RAN-mediated events.
